Organism: Bacillus cereus (strain ZK / E33L)

Member: N-acetylmuramic acid 6-phosphate etherase, gene murQ (BCE33L0718), UniProt Q63FJ0, EC 4.2.1.126
  N-acetyl-D-muramate 6-phosphate + H2O = N-acetyl-D-glucosamine 6-phosphate + (R)-lactate [RHEA:26410]
  Function: Specifically catalyzes the cleavage of the D-lactyl ether substituent of MurNAc 6-phosphate, producing GlcNAc 6-phosphate and D-lactate.
  Evidence for the pathway: by sequence model

Pathway: N-acetylmuramate degradation (amino-sugar metabolism) in Bacillus cereus (strain ZK / E33L).
